A KEGG ortholog group

## Reactions catalysed
- ATP + CMP <=> ADP + CDP (R00512)
- ATP + dCMP <=> ADP + dCDP (R01665)

## Pathways
- Pyrimidine metabolism (map00240)
- Metabolic pathways (map01100)
- Nucleotide metabolism (map01232)

## Functional classification
- Enzymes > 2. Transferases > 2.7  Transferring phosphorus-containing groups > 2.7.4  Phosphotransferases with a phosphate group as acceptor > 2.7.4.25  (d)CMP kinase

The ortholog described above: CMP/dCMP kinase
KEGG ortholog K00945
Symbol: cmk
EC: 2.7.4.25

## Genes in model organisms
- Escherichia coli K-12 MG1655: cmk
- Bacillus subtilis subsp. subtilis 168: cmk
- Mycobacterium tuberculosis H37Rv: cmk
- Pseudomonas aeruginosa PAO1: cmk

## Cross-references
- COG: COG0283
- GO: 0036430 0036431

## References
- Fricke J et al. The cmk gene encoding cytidine monophosphate kinase is located in the rpsA operon and is required for normal replication rate in Escherichia coli. J Bacteriol 177:517-23 (1995) PMID:7836281
- Thum C et al. The Rv1712 Locus from Mycobacterium tuberculosis H37Rv codes for a functional CMP kinase that preferentially phosphorylates dCMP. J Bacteriol 191:2884-7 (2009) doi:10.1128/JB.01337-08
